Organism: Mus musculus

Components:
Cenpc1 (Centromere protein C, UniProt P49452)
Cenpt (Centromere protein T, UniProt Q3TJM4)
Cenpl (Centromere protein L, UniProt Q3U3S3)
Cenpw (Centromere protein W, UniProt Q3URR0)
Cenpu (Centromere protein U, UniProt Q8C4M7)
Cenpx (Centromere protein X, UniProt Q8C4X1)
Cenpo (Centromere protein O, UniProt Q8K015)
Cenpi (Centromere protein I, UniProt Q8K1K4)
Cenpq (Centromere protein Q, UniProt Q9CPQ5)
Itgb3bp (Centromere protein R, UniProt Q9CQ82)
Cenpm (Centromere protein M, UniProt Q9CQA0)
Cenpp (Centromere protein P, UniProt Q9CZ92)
Cenpn (Centromere protein N, UniProt Q9CZW2)
Cenps (Centromere protein S, UniProt Q9D084)
Cenpk (Centromere protein K, UniProt Q9ESN5)
Cenph (Centromere protein H, UniProt Q9QYM8)

Evidence: biological system reconstruction evidence based on inference from background scientific knowledge used in manual assertion (ECO:0005547)
References: PMID 18007590, PMID 18097444

Complex: Kinetochore CCAN complex
Complex Portal accession: CPX-5704
Also called: Ctf19 homologue complex; Interphase centromere complex; CENPA-NAC (nucleosome-associated) complex; CENP-A NAC/CAD kinetochore complex

Interacts with duplex DNA and facilitates accurate chromosome segregation. Plays a central role in assembly of kinetochore proteins, mitotic progression and chromosome segregation. It may be involved in incorporation of newly synthesized Cenpa (O35216) into centromeres to form CENP-A nucleosomes (CPX-5705). Required for chromosome congression and efficient alignment of the chromosomes on a metaphase plate.

Gene Ontology: inner kinetochore (GO:0000939); double-stranded DNA binding (GO:0003690); chromosome segregation (GO:0007059); nucleus (GO:0005634)